Organism: Homo sapiens

Regulation collected from pathway and interaction resources:
Binding partners, no direction known: HLA-B [HINT, Lit-BM-17; PMID 18549801, 22020283, 24563253, 25480565, 25740999, 27045007]; IGHG1 [HINT, HPRD, IntAct, Lit-BM-17, SPIKE; PMID 11183784, 11498595, 12552112, 1496010, 15174051, 22033520, 22362762, 23416764, 25865483, 25880481, 26457433, 29855358, 8599084, 9159478, 1522589]

Intercellular roles and location: cell surface, ecm, extracellular, intracellular, plasma membrane, secreted

Target: IGKC
Identifier: P01834
Protein name: Immunoglobulin kappa constant